# 6'''-Deamino-6'''-hydroxyparomomycin II
KEGG compound C21262

Properties
  Formula: C23H44N4O15
  Exact mass: 616.2803
  Mol weight: 616.61

Reactions
  2'''-N-Acetyl-6'''-deamino-6'''-hydroxyparomomycin II + H2O <=> 6'''-Deamino-6'''-hydroxyparomomycin II + Acetate (R11283, EC 3.5.1.-)
  6'''-Deamino-6'''-hydroxyparomomycin II + Oxygen <=> 6'''-Deamino-6'''-oxoparomomycin II + Hydrogen peroxide (R11284, EC 1.1.3.-)

Pathways
  Neomycin, kanamycin and gentamicin biosynthesis (map00524)
  Biosynthesis of secondary metabolites (map01110)

Cross-references
  PubChem: 315661361
